MNXR151602: 2-succinyl-6-hydroxy-2,4-cyclohexadiene-1-carboxylate synthase

Reaction: succinate semialdehyde + isochorismate = pyruvate + (1R,6R)-6-hydroxy-2-succinyl-cyclohexa-2,4-diene-1-carboxylate
Mass and charge balanced.

The same reaction in each source database:
- ModelSEED rxn10626 (2-succinyl-6-hydroxy-2,4-cyclohexadiene-1-carboxylate synthase; SHCHCS): 4-Oxobutanoate + Isochorismate = Pyruvate + SHCHC
